A compound

[Properties]
- Formula: C27H48N2O2
- Exact mass: 432.3716
- Mol weight: 432.68

[Classification]
- Phytochemical compounds > Alkaloids > Alkaloids derived by amination reactions > Steroid alkaloids

This compound is Solacapine.
KEGG compound C10818

[Cross-references]
- CAS: 63785-22-8
- PubChem: 13001
- KNApSAcK: C00002259
- NIKKAJI: J2.779.792J
